Curated chemical-gene interactions, Comparative Toxicogenomics Database (part 2 of 2)
Organism: Homo sapiens

- the compound inhibits the reaction [bisphenol A results in increased expression of VEGFA protein] (PMID 28964603)
- the compound inhibits the reaction [tetrachlorodian results in increased expression of VEGFA mRNA] (PMID 36190352)
- the compound inhibits the reaction [bisphenol A results in increased expression of XPO5 mRNA] (PMID 37610061)

Effects on cell and tissue processes:
- the compound inhibits the reaction [4,4'-bisphenol F results in increased activation of protein kinase B activity], in MCF-7 Cells (PMID 30195206)
- the compound inhibits the reaction [bis(4-oxyphenyl)sulfide results in increased activation of protein kinase B activity], in MCF-7 Cells (PMID 27880919)
- the compound results in increased apoptotic DNA fragmentation, in Mouth, Cell Line, Tumor (PMID 24161432)
- the compound inhibits the reaction [bisphenol A results in increased apoptotic process], in Insulin-Secreting Cells, Cell Line, Transformed (PMID 35461094)
- the compound results in increased apoptotic process, in Mouth, Cell Line, Tumor (PMID 24161432)
- the compound results in increased autophagosome assembly, in Mouth, Cell Line, Tumor (PMID 24161432)
- the compound inhibits the reaction [bisphenol A affects calcium ion homeostasis], in Breast, Cell Line, Tumor (PMID 28858478)
- the compound inhibits the reaction [bisphenol AF affects calcium ion homeostasis], in Breast, Cell Line, Tumor (PMID 28858478)
- the compound inhibits the reaction [bisphenol B affects calcium ion homeostasis], in Breast, Cell Line, Tumor (PMID 28858478)
- the compound inhibits the reaction [bisphenol F affects calcium ion homeostasis], in Breast, Cell Line, Tumor (PMID 28858478)
- the compound inhibits the reaction [bisphenol S affects calcium ion homeostasis], in Breast, Cell Line, Tumor (PMID 28858478)
- the compound inhibits the reaction [Estradiol affects calcium ion homeostasis], in Breast, Cell Line, Tumor (PMID 28858478)
- the compound inhibits the reaction [tetrabromobisphenol A affects calcium ion homeostasis], in Breast, Cell Line, Tumor (PMID 28858478)
- the compound inhibits the reaction [tetrachlorodian affects calcium ion homeostasis], in Breast, Cell Line, Tumor (PMID 28858478)
- the compound inhibits the reaction [2,2',4,4',5-brominated diphenyl ether analog results in increased cAMP biosynthetic process], in Breast, Cell Line, Tumor (PMID 29790728)
- the compound inhibits the reaction [2,2',4,5'-tetrabromodiphenyl ether analog results in increased cAMP biosynthetic process], in Breast, Cell Line, Tumor (PMID 29790728)
- the compound inhibits the reaction [3-hydroxy-2,2',4,4',5,6'-hexabromodiphenyl ether results in increased cAMP biosynthetic process], in Breast, Cell Line, Tumor (PMID 29790728)
- the compound inhibits the reaction [bisphenol AF results in increased cAMP biosynthetic process], in Breast, Cell Line, Tumor (PMID 28858478)
- the compound inhibits the reaction [bisphenol A results in increased cAMP biosynthetic process], in Breast, Cell Line, Tumor (PMID 28858478)
- the compound inhibits the reaction [bisphenol B results in increased cAMP biosynthetic process], in Breast, Cell Line, Tumor (PMID 28858478)
- the compound inhibits the reaction [Estradiol results in increased cAMP biosynthetic process], in Breast, Cell Line, Tumor (PMID 28858478, 29790728)
- the compound inhibits the reaction [tetrabromobisphenol A results in increased cAMP biosynthetic process], in Breast, Cell Line, Tumor (PMID 28858478)
- the compound inhibits the reaction [tetrachlorodian results in increased cAMP biosynthetic process], in Breast, Cell Line, Tumor (PMID 28858478)
- the compound inhibits the reaction [bisphenol A results in decreased cell-cell signaling], in Endometrium, Stromal Cells, Cells, Cultured (PMID 28736254)
- the compound inhibits the reaction [bisphenol A results in decreased cell chemotaxis], in Trophoblasts, Cell Line, Transformed (PMID 32981897)
- the compound results in increased cell growth, in Mouth, Cell Line, Tumor (PMID 24161432)
- the compound inhibits the reaction [bisphenol A results in increased cell migration], in Larynx, Cell Line, Tumor (PMID 28466560)
- the compound inhibits the reaction [bisphenol A results in increased cell population proliferation], in Ovary, Epithelial Cells, Cell Line, Tumor (PMID 28811233)
- the compound inhibits the reaction [bisphenol A results in increased cell population proliferation], in Ovary, Granulosa Cells, Cell Line, Tumor (PMID 28811233)
- the compound inhibits the reaction [bisphenol A results in increased cell population proliferation], in Breast, Cell Line, Tumor (PMID 28964603)
- the compound inhibits the reaction [bisphenol A results in increased cell population proliferation], in Larynx, Cell Line, Tumor (PMID 28466560)
- the compound inhibits the reaction [bisphenol A results in increased cell population proliferation], in Aorta, Myocytes, Smooth Muscle, Cell Line (PMID 30677511)
- the compound inhibits the reaction [bisphenol A results in increased cell population proliferation], in Trophoblasts, Cell Line, Tumor (PMID 32028606)
- the compound inhibits the reaction [tetrabromobisphenol A results in increased cell population proliferation], in Ovary, Epithelial Cells, Cell Line, Tumor (PMID 28811233)
- the compound inhibits the reaction [tetrabromobisphenol A results in increased cell population proliferation], in Ovary, Granulosa Cells, Cell Line, Tumor (PMID 28811233)
- the compound results in decreased cell population proliferation, in Ovary, Epithelial Cells, Cell Line, Tumor (PMID 28811233)
- the compound inhibits the reaction [1-(4-(6-bromobenzo(1,3)dioxol-5-yl)-3a,4,5,9b-tetrahydro-3H-cyclopenta(c)quinolin-8-yl)ethanone results in decreased cell-substrate adhesion], in Breast, Cell Line, Tumor (PMID 32670863)
- the compound inhibits the reaction [Benzo(a)pyrene promotes the reaction [bisphenol A results in decreased cell-substrate adhesion]], in Breast, Cell Line, Tumor (PMID 32670863)
- the compound inhibits the reaction [Benzo(a)pyrene results in decreased cell-substrate adhesion], in Breast, Cell Line, Tumor (PMID 32670863)
- the compound inhibits the reaction [bisphenol A promotes the reaction [Benzo(a)pyrene results in decreased cell-substrate adhesion]], in Breast, Cell Line, Tumor (PMID 32670863)
- the compound inhibits the reaction [bisphenol A results in decreased cell-substrate adhesion], in Breast, Cell Line, Tumor (PMID 32670863)
- the compound affects the reaction [bisphenol AF affects cellular calcium ion homeostasis], in MCF-7 Cells, Intracellular Space (PMID 30590302)
- the compound affects the reaction [bisphenol AF affects cellular metabolic process], in MCF-7 Cells (PMID 30590302)
- [the compound co-treated with bisphenol A] results in increased cellular metabolic process, in MCF-7 Cells (PMID 33181973)
- [the compound co-treated with bisphenol S] results in increased cellular metabolic process, in MCF-7 Cells (PMID 33181973)
- the compound inhibits the reaction [1-(4-(6-bromobenzo(1,3)dioxol-5-yl)-3a,4,5,9b-tetrahydro-3H-cyclopenta(c)quinolin-8-yl)ethanone results in increased cellular metabolic process], in Uterus, Cell Line, Tumor (PMID 31468104)
- the compound inhibits the reaction [Arbutin results in increased cellular metabolic process], in MCF-7 Cells (PMID 29360751)
- the compound inhibits the reaction [bisphenol A results in increased cellular metabolic process], in Ovary, Cell Line, Tumor, Spheroids, Cellular (PMID 37610061)
- the compound inhibits the reaction [[Cadmium Chloride results in increased abundance of Cadmium] which results in increased cellular metabolic process], in Uterus, Cell Line, Tumor (PMID 31468104)
- the compound inhibits the reaction [Estradiol results in increased cellular metabolic process], in Uterus, Cell Line, Tumor (PMID 31468104)
- the compound inhibits the reaction [Estradiol results in increased cellular metabolic process], in MCF-7 Cells (PMID 29360751, 33181973)
- the compound inhibits the reaction [Plant Extracts results in increased cellular metabolic process], in MCF-7 Cells (PMID 29360751)
- the compound inhibits the reaction [bisphenol A results in increased centrosome duplication], in HCT116 Cells (PMID 36384894)
- the compound inhibits the reaction [bisphenol A results in increased centrosome duplication], in Colon, Cell Line (PMID 36384894)
- the compound inhibits the reaction [bisphenol A results in increased centrosome duplication], in Colon, Cell Line, Tumor (PMID 36384894)
- the compound inhibits the reaction [Diethylstilbestrol results in increased centrosome duplication], in HCT116 Cells (PMID 36384894)
- the compound inhibits the reaction [Diethylstilbestrol results in increased centrosome duplication], in Colon, Cell Line (PMID 36384894)
- the compound inhibits the reaction [Diethylstilbestrol results in increased centrosome duplication], in Colon, Cell Line, Tumor (PMID 36384894)
- the compound inhibits the reaction [Estradiol results in increased centrosome duplication], in HCT116 Cells (PMID 36384894)
- the compound inhibits the reaction [Estradiol results in increased centrosome duplication], in Colon, Cell Line (PMID 36384894)
- the compound inhibits the reaction [Estradiol results in increased centrosome duplication], in Colon, Cell Line, Tumor (PMID 36384894)
- the compound inhibits the reaction [[Estradiol affects mitotic cell cycle process] which results in decreased G2/M transition of mitotic cell cycle], in Uterus, Cell Line, Tumor (PMID 31468104)
- the compound inhibits the reaction [bisphenol A results in increased homotypic cell-cell adhesion], in Ovary, Cell Line, Tumor, Spheroids, Cellular (PMID 37610061)
- the compound affects MAP kinase activity, in Mouth, Cell Line, Tumor (PMID 24161432)
- the compound inhibits the reaction [[[Cadmium Chloride results in increased abundance of Cadmium] which affects mitotic cell cycle process] which results in increased mitotic S phase], in Uterus, Cell Line, Tumor (PMID 31468104)
- the compound inhibits the reaction [[Estradiol affects mitotic cell cycle process] which results in increased mitotic S phase], in Uterus, Cell Line, Tumor (PMID 31468104)
- the compound affects mitotic G2/M transition checkpoint, in Mouth, Cell Line, Tumor (PMID 24161432)
- the compound inhibits the reaction [bisphenol A affects mitotic sister chromatid separation], in Colon, Cell Line, Tumor (PMID 36384894)
- the compound inhibits the reaction [bisphenol A results in increased mitotic sister chromatid separation], in Colon, Cell Line (PMID 36384894)
- the compound inhibits the reaction [Diethylstilbestrol affects mitotic sister chromatid separation], in Colon, Cell Line, Tumor (PMID 36384894)
- the compound inhibits the reaction [Diethylstilbestrol results in increased mitotic sister chromatid separation], in Colon, Cell Line (PMID 36384894)
- the compound inhibits the reaction [Estradiol affects mitotic sister chromatid separation], in Colon, Cell Line, Tumor (PMID 36384894)
- the compound inhibits the reaction [Estradiol results in increased mitotic sister chromatid separation], in Colon, Cell Line (PMID 36384894)
- the compound results in increased negative regulation of mitotic cell cycle, in Mouth, Cell Line, Tumor (PMID 24161432)
- the compound inhibits the reaction [bisphenol A results in increased positive regulation of apoptotic process], in Granulosa Cells (PMID 33039870)
- the compound inhibits the reaction [puerarin inhibits the reaction [1-Methyl-4-phenylpyridinium results in increased positive regulation of cell death]], in Neural Stem Cells, Cell Line, Tumor (PMID 27796870)
- the compound inhibits the reaction [Estradiol affects positive regulation of cell-matrix adhesion], in MCF-7 Cells (PMID 24440569)
- the compound inhibits the reaction [Fulvestrant affects positive regulation of cell-matrix adhesion], in MCF-7 Cells (PMID 24440569)
- the compound inhibits the reaction [bisphenol AF results in increased positive regulation of cell migration], in Mammary Glands, Human, Cell Line, Tumor (PMID 36190352)
- the compound inhibits the reaction [sodium arsenite results in increased positive regulation of cell migration], in Mammary Glands, Human, Cell Line, Tumor (PMID 32197950)
- the compound inhibits the reaction [tetrachlorodian results in increased positive regulation of cell migration], in Mammary Glands, Human, Cell Line, Tumor (PMID 36190352)
- the compound inhibits the reaction [4,4'-bisphenol F results in increased positive regulation of cell population proliferation], in MCF-7 Cells (PMID 30195206)
- the compound inhibits the reaction [Aflatoxin B1 results in decreased positive regulation of cell population proliferation], in MCF-7 Cells (PMID 28965971)
- the compound inhibits the reaction [bis(4-oxyphenyl)sulfide results in increased positive regulation of cell population proliferation], in MCF-7 Cells (PMID 27880919)
- the compound inhibits the reaction [sodium arsenite results in increased positive regulation of cell population proliferation], in Mammary Glands, Human, Cell Line, Tumor (PMID 32197950)
- the compound inhibits the reaction [4,4'-bisphenol F results in increased positive regulation of cytosolic calcium ion concentration], in MCF-7 Cells (PMID 30195206)
- the compound inhibits the reaction [1-(4-(6-bromobenzo(1,3)dioxol-5-yl)-3a,4,5,9b-tetrahydro-3H-cyclopenta(c)quinolin-8-yl)ethanone results in increased positive regulation of ERK1 and ERK2 cascade], in Lung, Cell Line, Tumor (PMID 27071941)
- the compound inhibits the reaction [4,4'-bisphenol F results in increased positive regulation of ERK1 and ERK2 cascade], in MCF-7 Cells (PMID 30195206)
- the compound inhibits the reaction [Cadmium Chloride results in increased positive regulation of ERK1 and ERK2 cascade], in Lung, Cell Line, Tumor (PMID 27071941)
- the compound inhibits the reaction [Dehydroepiandrosterone results in increased positive regulation of ERK1 and ERK2 cascade], in Hep G2 Cells (PMID 25969534)
- the compound inhibits the reaction [Estradiol results in increased positive regulation of ERK1 and ERK2 cascade], in Lung, Cell Line, Tumor (PMID 27071941)
- the compound inhibits the reaction [sodium arsenite results in increased positive regulation of ERK1 and ERK2 cascade], in Lung, Cell Line, Tumor (PMID 27071941)
- the compound affects the reaction [bisphenol S results in increased positive regulation of estradiol secretion], in Ovary, Granulosa Cells, Cell Line, Transformed (PMID 37717640)
- the compound inhibits the reaction [bisphenol A results in increased positive regulation of nitric oxide biosynthetic process], in Endothelial Cells, Hybrid Cells (PMID 32559890)
- the compound affects the reaction [bisphenol S results in increased positive regulation of progesterone secretion], in Ovary, Granulosa Cells, Cell Line, Transformed (PMID 37717640)
- the compound inhibits the reaction [4,4'-bisphenol F results in increased positive regulation of reactive oxygen species biosynthetic process], in MCF-7 Cells (PMID 30195206)
- the compound inhibits the reaction [bisphenol A results in increased positive regulation of reactive oxygen species biosynthetic process], in Granulosa Cells (PMID 33039870)
- the compound inhibits the reaction [bisphenol AF results in increased reactive oxygen species biosynthetic process], in MCF-7 Cells, Intracellular Space (PMID 30590302)
- the compound inhibits the reaction [tetrachlorodian affects regulation of cell population proliferation], in MCF-7 Cells (PMID 33582643)
- the compound inhibits the reaction [tetrachlorodian affects regulation of cell population proliferation], in Breast (PMID 33582643)
- the compound inhibits the reaction [2,2',4,4',5-brominated diphenyl ether analog results in increased wound healing, spreading of cells], in Breast, Cell Line, Tumor (PMID 29790728)
- the compound inhibits the reaction [2,2',4,5'-tetrabromodiphenyl ether analog results in increased wound healing, spreading of cells], in Breast, Cell Line, Tumor (PMID 29790728)
- the compound inhibits the reaction [3-hydroxy-2,2',4,4',5,6'-hexabromodiphenyl ether results in increased wound healing, spreading of cells], in Breast, Cell Line, Tumor (PMID 29790728)
- the compound inhibits the reaction [bisphenol AF results in increased wound healing, spreading of cells], in Breast, Cell Line, Tumor (PMID 28858478)
- the compound inhibits the reaction [bisphenol A results in increased wound healing, spreading of cells], in Lung, Cell Line, Tumor (PMID 25312822)
- the compound inhibits the reaction [bisphenol A results in increased wound healing, spreading of cells], in Breast, Cell Line, Tumor (PMID 28858478)
- the compound inhibits the reaction [bisphenol B results in increased wound healing, spreading of cells], in Breast, Cell Line, Tumor (PMID 28858478)
- the compound inhibits the reaction [Dibutyl Phthalate results in increased wound healing, spreading of cells], in Endothelial Cells, Cell Line (PMID 38944327)
- the compound inhibits the reaction [Estradiol results in increased wound healing, spreading of cells], in Breast, Cell Line, Tumor (PMID 28858478, 29790728)

Compound: 4-(6-bromo-1,3-benzodioxol-5-yl)-3a,4,5,9b-3H-cyclopenta(c)quinoline (MeSH C568862)
